# netrin receptor unc-5
KEGG ortholog K07521
Symbol: UNC5

[Pathways]
* Axon guidance (map04360)
* IgSF CAM signaling (map04517)

[Functional classification]
* KEGG Orthology (KO) > Brite Hierarchies > Protein families: signaling and cellular processes > Cell adhesion molecules
* Cell adhesion molecules > Immunoglobulin superfamily > DCC/UNC5 family

[Genes in model organisms]
* Homo sapiens (human): UNC5D, UNC5B, UNC5C, UNC5A
* Mus musculus (house mouse): Unc5a, Unc5b, Unc5d, Unc5c
* Drosophila melanogaster (fruit fly): unc-5
* Caenorhabditis elegans (nematode): unc-5
* Rattus norvegicus (rat): Unc5d, Unc5c, Unc5a, Unc5b
* Danio rerio (zebrafish): unc5db, unc5ca, unc5b, unc5cb, unc5da, unc5a

[Cross-references]
* GO: 0005042

[References]
* Tanikawa C et al. p53RDL1 regulates p53-dependent apoptosis. Nat Cell Biol 5:216-23 (2003) doi:10.1038/ncb943
